A biosynthetic gene cluster
Organism: Aspergillus nidulans FGSC A4 (NCBI taxon 227321)
Biosynthetic class: PKS, Iterative type I
Locus: BN001302.1, positions 214879-224786. Evidence linking the locus to the compound: Knock-out studies; Gene expression correlated with compound production
Annotation: completeness complete, quality questionable, entry retired (Duplicate of BGC0000057).

Assembly line
Module 1 on AN7909 (PKS modular): ketosynthase - acyltransferase - product_template - thioesterase - ACP - ACP - ACP. iterative

References: PMID 19666480, PMID 20174687

This cluster makes orsellinic acid (MIBiG BGC0001121).

Compounds
orsellinic acid: C8H8O4, 168.0423 Da; SMILES CC1=CC(=CC(=C1C(=O)O)O)O; database ids pubchem:68072, chemspider:61385

See also: BGC0000057